Reaction: UDP (MNXM1102128) + cyclo-Dopa-glucuronylglucoside (MNXM6228) = UDP-alpha-D-glucuronate (MNXM1104890) + cyclodopa 5-beta-D-glucoside (MNXM4540)
Mass and charge balanced.
Compounds:
- UDP (MNXM1102128; chebi:58223), C9H11N2O12P2, charge -3, SMILES O=C1C=CN([C@@H]2O[C@H](COP(=O)([O-])OP(=O)([O-])[O-])[C@@H](O)[C@H]2O)C(=O)N1
- cyclo-Dopa-glucuronylglucoside (MNXM6228; chebi:81317), C21H27NO15, charge 0, SMILES O=C(O)[C@@H]1CC2=C(C=C(O)C(O[C@@H]3O[C@H](CO)[C@@H](O)[C@H](O)[C@H]3O[C@@H]3O[C@H](C(=O)O)[C@@H](O)[C@H](O)[C@H]3O)=C2)N1
- UDP-alpha-D-glucuronate (MNXM1104890; chebi:58052), C15H19N2O18P2, charge -3, SMILES O=C1C=CN([C@@H]2O[C@H](COP(=O)([O-])OP(=O)([O-])O[C@H]3O[C@H](C(=O)[O-])[C@@H](O)[C@H](O)[C@H]3O)[C@@H](O)[C@H]2O)C(=O)N1
- cyclodopa 5-beta-D-glucoside (MNXM4540; chebi:134458), C15H19NO9, charge 0, SMILES O=C(O)[C@@H]1CC2=CC(O[C@@H]3O[C@H](CO)[C@@H](O)[C@H](O)[C@H]3O)=C(O)C=C2N1

The same reaction in each source database:
- KEGG: cyclo-Dopa 5-O-glucoside + UDP-glucuronate <=> cyclo-Dopa-glucuronylglucoside + UDP
- MetaCyc: UDP-alpha-D-glucuronate + cyclo-dopa 5-O-glucoside => cyclo-dopa glucuronosyl glucoside + UDP + H+
- ModelSEED: UDPglucuronate + cyclo-Dopa 5-O-glucoside = UDP + cyclo-Dopa-glucuronylglucoside

Names: UDP-glucuronate:cyclo-DOPA-5-O-glucoside 2'-O-beta-D-glucuronosyltransferase; R08817; UDP-glucuronate:cyclo-DOPA-5-O-glucoside2'-O-beta-D-glucuronosyltransferase
EC numbers: 2.4.1; 2.4.1.-
Source identifiers: KEGG R08817, MetaCyc RXN-8484, ModelSEED rxn14206
MetaNetX MNXR112311
